ADAMTS19
Organism: Homo sapiens
Identifier: Q8TE59
Protein name: A disintegrin and metalloproteinase with thrombospondin motifs 19

Regulation collected from pathway and interaction resources:
- AR (Androgen receptor) regulates transcription of ADAMTS19 [HTRIdb; PMID 20610535]
- E2F4 (Transcription factor E2F4) regulates transcription of ADAMTS19 [HTRIdb; PMID 17531812]

Intercellular roles and location: ecm, ecm regulator, extracellular, receptor, secreted, secreted enzyme, secreted peptidase